Pathway: lipid IV(A) biosynthesis
Organism: Verminephrobacter eiseniae (strain EF01-2)

Class: Glycolipid biosynthesis

Sub-pathway: lipid IV(A) from (3R)-3-hydroxytetradecanoyl-[acyl-carrier-protein] and UDP-N-acetyl-alpha-D-glucosamine
Step 1 of 6: Acyl-[acyl-carrier-protein]--UDP-N-acetylglucosamine O-acyltransferase, gene lpxA (Veis_1450), UniProt A1WHV4, EC 2.3.1.129
  a (3R)-hydroxyacyl-[ACP] + UDP-N-acetyl-alpha-D-glucosamine = a UDP-3-O-[(3R)-3-hydroxyacyl]-N-acetyl-alpha-D-glucosamine + holo-[ACP] [RHEA:67812]
  Location: Cytoplasm
  Function: Involved in the biosynthesis of lipid A, a phosphorylated glycolipid that anchors the lipopolysaccharide to the outer membrane of the cell.
  Evidence for the pathway: by sequence model
Step 2 of 6: UDP-3-O-acyl-N-acetylglucosamine deacetylase, gene lpxC (Veis_1529), UniProt A1WI31, EC 3.5.1.108
  a UDP-3-O-[(3R)-3-hydroxyacyl]-N-acetyl-alpha-D-glucosamine + H2O = a UDP-3-O-[(3R)-3-hydroxyacyl]-alpha-D-glucosamine + acetate [RHEA:67816]
  Cofactors: Zn(2+)
  Evidence for the pathway: by sequence model
Step 6 of 6: Tetraacyldisaccharide 4'-kinase, gene lpxK (Veis_4893), UniProt A1WSH4, EC 2.7.1.130
  a lipid A disaccharide + ATP = a lipid IVA + ADP + H(+) [RHEA:67840]
